Curated chemical-gene interactions, Comparative Toxicogenomics Database
Organism: Mus musculus

The compound results in decreased expression of mRNA:
- Fth1 (PMID 19258503)

Compound: NBD peptide, mouse (MeSH C467063)
